MNXR151956: S-adenosyl-L-methione:demethylmenaquinol methyltransferase

Reaction: S-adenosyl-L-homocysteine (MNXM1102167) + H(+) (MNXM1) + Menaquinol (MNXM736184) = S-adenosyl-L-methionine (MNXM1363767) + Demethylmenaquinol (MNXM731616)
Mass and charge balanced.
EC numbers: 2.1.1.163 (demethylmenaquinone methyltransferase)

The same reaction in each source database:
- KEGG R09736 (S-adenosyl-L-methione:demethylmenaquinol methyltransferase): Demethylmenaquinol + S-Adenosyl-L-methionine <=> Menaquinol + S-Adenosyl-L-homocysteine
